Organism: Arabidopsis thaliana
EC: 2.7.2.8
Copies in the complex: 2

Reactions catalysed
N-Acetyl-L-glutamic acid + Adenosine triphosphate => Adenosine diphosphate + N-Acetyl-L-glutamyl 5-phosphate

Function
Involved in the arginine biosynthetic pathway via the intermediate compound ornithine.

Enzyme or complex: acetylglutamate kinase (Acetylglutamate kinase, chloroplastic, NAGK, UniProt Q9SCL7)